Arhgap23: innate immunity interactions
Curated in InnateDB. Organism: Mus musculus.

Complex of 291 interactors (physical association; G3bp1 rna, Mug1 rna, Sepsecs rna, Kif24 rna, Rtn3 rna, Tmem210 rna, Bpifb5 rna, Bcas1 rna, Mamld1 rna, 4933411K16Rik rna, Mfge8 rna, Tead3 rna, Cope rna, P4htm rna, Dnttip1 rna, Rab11fip2 rna, Dnajc10 rna, Src rna, Fbxo28 rna, Fstl4 rna, Mrpl15 rna, Zc3h10 rna, Mob3b rna, Mt4 rna, Bdkrb1 rna, Hmox1 rna, 6030452D12Rik rna, Ubr3 rna, Ikbke rna, Ctnna1 rna, Dcaf7 rna, Kndc1 rna, Camk1g rna, Dcaf5 rna, Hira rna, Ranbp2 rna, Kpnb1 rna, Mink1 rna, BC025446 rna, 1700019G17Rik rna, Ddx17 rna, Taar9 rna, Pgf rna, Mapk8ip2 rna, Rps2 rna, Slc25a4 rna, Chid1 rna, Slc25a1 rna, Pycrl rna, Tmprss3 rna, Gm6460 rna, Draxin rna, Tnxb rna, Fus rna, Rangap1 rna, Stk17b rna, Gtpbp6 rna, Fgfr4 rna, Miox rna, 2310061C15Rik rna, Tnrc6c rna, Nlrc5 rna, Epn1 rna, Dlst rna, Neu1 rna, Asb13 rna, Rere rna, Luc7l2 rna, Srsf1 rna, Ccnc rna, Ebf4 rna, Chd4 rna, Mknk2 rna, Hadh rna, Scarf2 rna, 2310036O22Rik rna, Acsf2 rna, Cxcr4 rna, Ddi2 rna, Mtch2 rna, Zfp692 rna, Ifngr2 rna, March6 rna, Rundc3a rna, Snhg3 rna, Kpna2 rna, Sox15 rna, BC005537 rna, Hdac10 rna, Pcsk7 rna, Npm3 rna, Pfkl rna, Gabarap rna, Serpina10 rna, Ddx51 rna, Sdk2 rna, Csnk1g2 rna, Pi4ka rna, Rnf115 rna, Sumo3 rna, Gnpat rna, Masp2 rna, Tbrg4 rna, Vamp2 rna, Sdf2l1 rna, Alg9 rna, Cth rna, Parvg rna, Tssk5 rna, Sh3rf1 rna, Zranb2 rna, Sec24c rna, Recql5 rna, Psmd6 rna, Parl rna, Rsl24d1 rna, Rnf5 rna, Mdn1 rna, Rab4b rna, Rexo1 rna, Thumpd3 rna, Atp13a2 rna, Pou2af1 rna, Timm23 rna, Chd3 rna, Tmbim6 rna, Ifrd2 rna, Srsf5 rna, Gnas rna, Smg5 rna, Hnrnpab rna, Mal rna, Pex19 rna, Srpr rna, Rnf4 rna, Olfr1163 rna, Traf2 rna, Bap1 rna, Aspa rna, Shisa5 rna, Acaca rna, Ddx50 rna, Olfr684 rna, Rbx1 rna, Coq6 rna, Dtnb rna, Eif4g1 rna, Morc2a rna, Opn5 rna, Anapc2 rna, Lrrc33 rna, Rabggtb rna, Pdia6 rna, Tcf3 rna, Glt8d1 rna, Wdr61 rna, Inhbb rna, Adnp2 rna, Ilf3 rna, Ubp1 rna, Ranbp3 rna, R3hdm1 rna, Mcm7 rna, Xrn2 rna, Hiat1 rna, Mcm4 rna, Pa2g4 rna, P2rx4 rna, Dand5 rna, Slc29a1 rna, Elovl1 rna, Ccna2 rna, Rbm38 rna, Dtymk rna, Appbp2 rna, ORF61 rna, Mef2d rna, Mkrn1 rna, Tkt rna, Ddx49 rna, Dgkz rna, Amy1 rna, Nat10 rna, Ankzf1 rna, Cabin1 rna, Ptp4a2 rna, Lactb2 rna, Pml rna, Imp3 rna, Polr2d rna, Bst2 rna, Emd rna, 2010204K13Rik rna, D4Wsu53e rna, Lrrc71 rna, Rcl1 rna, Arhgap23 rna, Ahcy rna, Bhlhe40 rna, Cyb5r1 rna, Bag3 rna, Ivns1abp rna, Lphn1 rna, Ak2 rna, Spcs3 rna, Tug1 rna, Nedd8 rna, B4galt1 rna, Pitpnm2 rna, 2410001C21Rik rna, Actc1 rna, Rasal1 rna, Rnf123 rna, TDPOZ1 rna, 1300001I01Rik rna, Xrcc6bp1 rna, Rer1 rna, Cyb5b rna, Pcnp rna, Stmn1 rna, Nup62 rna, Gna11 rna, Ncapd2 rna, Dpp7 rna, Vipas39 rna, Arfgap1 rna, Cd72 rna, Mll2 rna, Klhdc2 rna, Mll3 rna, Rmnd1 rna, 2810008D09Rik rna, Wdr77 rna, Slc35c2 rna, Tlk2 rna, Pdcd6 rna, Irf3 rna, Rgl2 rna, Rrnad1 rna, Clk1 rna, BC005624 rna, Zcchc17 rna, Fermt3 rna, Dync1li1 rna, Ing4 rna, Ace rna, Mettl22 rna, Tef rna, Dnaja3 rna, Pafah1b3 rna, Pdcd11 rna, Atp2a1 rna, Sall1 rna, Ctsa rna, Atg4d rna, Rbm6 rna, Slc25a12 rna, Psmb7 rna, Dctn2 rna, Ino80 rna, Chtop rna, Fbxl3 rna, Bmi1 rna, Csnk1d rna, Arl1 rna, Clcn4-2 rna, Tuba3a rna, Oxct1 rna, Trim25 rna, Tbc1d23 rna, Pnp rna, Mbtd1 rna, Trim11 rna, Akt3 rna, Kif1c rna, Prpsap1 rna, Smap2 rna, Larp1 rna, Olfr456 rna, Supt4h1 rna, Spata2 rna, Uhrf1bp1l rna, Sae1 rna). rna immunoprecipitation, B cell, spleen, PMID 23553835